Reaction: alpha-D-glucose 6-phosphate = 1D-myo-inositol 3-phosphate
Mass and charge balanced.
Compounds:
- alpha-D-glucose 6-phosphate (MNXM1105855; chebi:58225), C6H11O9P, charge -2, SMILES O=P([O-])([O-])OC[C@H]1O[C@H](O)[C@H](O)[C@@H](O)[C@@H]1O
- 1D-myo-inositol 3-phosphate (MNXM1364686; chebi:58401), C6H11O9P, charge -2, SMILES O=P([O-])([O-])O[C@@H]1[C@@H](O)[C@H](O)[C@@H](O)[C@H](O)[C@@H]1O

The same reaction in each source database:
- BiGG: 1D-myo-Inositol 3-phosphate = Alpha-D-glucose 6 phosphate
- ModelSEED: alpha-D-Glucose 6-phosphate = Inositol 3-phosphate

Names: Myo-inositol-3-phosphate synthase (g6p-A); 1D-myo-inositol-3-phosphate lyase (isomerizing); 1L-myo-inositol-1-phosphate lyase (isomerizing); D-glucose 6-phosphate cycloaldolase; R07324; glucocycloaldolase; glucose 6-phosphate cyclase; glucose-6-phosphate inositol monophosphate cycloaldolase; inositol 1-phosphate synthatase; inositol 1-phosphate synthetase; inositol-3-phosphate synthase; myo-inositol-1-phosphate synthase; MYO-INOSITOL-1-PHOSPHATE-SYNTHASE-RXN.e.maizeexp.ALPHA-GLC-6-P
EC numbers: 5.5.1.4 (inositol-3-phosphate synthase)
Source identifiers: BiGG MI3PSA, ModelSEED rxn15668, ModelSEED rxn38174
MetaNetX MNXR101576
